(S)-Hemiketal (cpd19621) in ModelSEED biochemistry

formula C16H15O6, charge -1, mass 304.0; SMILES CC1(O)O[C@H](CC(=O)[O-])Cc2cc3cccc(O)c3c(O)c21; InChIKey VAWHFHXKAYNNFP-VQVVDHBBSA-M

Synonyms: 2-((1R,3S),-1',9'-dihydroxy-1'-methyl-10'-oxo-3',4',5',10'-tetrahydro-1H-benzo[g]isochromen-3'-yl)acetate; 2-((1R,3S),-1',9'-dihydroxy-1'-methyl-10'-oxo-3',4',5',10'-tetrahydro-1H-benzo[g]isochromen-3'-yl)acetic acid; hemiketal; intermediate6

KEGG C18356; MetaCyc CPD1A0-6106

Consumed in:
- (S)-Hemiketal => (S)-Chiral alcohol (rxn16156)
- (S)-Hemiketal => H2O + (S)-DNPA (rxn16157, EC 4.2.1.-)